UDP-N-acetyl-alpha-D-glucosamine biosynthesis in Bifidobacterium adolescentis (strain ATCC 15703 / DSM 20083 / NCTC 11814 / E194a)

Class: Nucleotide-sugar biosynthesis

Sub-pathway: N-acetyl-alpha-D-glucosamine 1-phosphate from alpha-D-glucosamine 6-phosphate (route II)
Step 2 of 2: Bifunctional protein GlmU, gene glmU (BAD_0871), UniProt A1A1R9, EC 2.7.7.23, 2.3.1.157
  alpha-D-glucosamine 1-phosphate + acetyl-CoA = N-acetyl-alpha-D-glucosamine 1-phosphate + CoA + H(+) [RHEA:13725]
  N-acetyl-alpha-D-glucosamine 1-phosphate + UTP + H(+) = UDP-N-acetyl-alpha-D-glucosamine + diphosphate [RHEA:13509]
  Cofactors: Mg(2+)
  Location: Cytoplasm
  Evidence for the pathway: by sequence model

Sub-pathway: UDP-N-acetyl-alpha-D-glucosamine from N-acetyl-alpha-D-glucosamine 1-phosphate
Step 1 of 1: Bifunctional protein GlmU, gene glmU (BAD_0871), UniProt A1A1R9, EC 2.7.7.23, 2.3.1.157
  alpha-D-glucosamine 1-phosphate + acetyl-CoA = N-acetyl-alpha-D-glucosamine 1-phosphate + CoA + H(+) [RHEA:13725]
  N-acetyl-alpha-D-glucosamine 1-phosphate + UTP + H(+) = UDP-N-acetyl-alpha-D-glucosamine + diphosphate [RHEA:13509]
  Cofactors: Mg(2+)
  Location: Cytoplasm
  Function: Catalyzes the last two sequential reactions in the de novo biosynthetic pathway for UDP-N-acetylglucosamine (UDP-GlcNAc). The C-terminal domain catalyzes the transfer of acetyl group from acetyl coenzyme A to glucosamine-1-phosphate (GlcN-1-P) to produce N-acetylglucosamine-1-phosphate (GlcNAc-1-P), which is converted into UDP-GlcNAc by the transfer of uridine 5-monophosphate (from uridine 5-triphosphate), a reaction catalyzed by the N-terminal domain.
  Evidence for the pathway: by sequence model
